CYP11B2
Class: enzyme
Family: CYP11, CYP17, CYP19, CYP20 and CYP21 families
Genes: human CYP11B2; mouse Cyp11b2; rat Cyp11b2

Ligands:
- Approved drug: baxdrostat (inhibitor, inhibition, selective; pKi 7.9; human; PMID 27872236)
- Approved drug: baxdrostat (inhibitor, inhibition; pKi 8.4; monkey; PMID 27872236)
- Approved drug: fadrozole (inhibitor, inhibition, non-selective; pKi 9.1; human; PMID 19622340)
- Approved drug: metyrapone (inhibitor, inhibition; pIC50 7.1; human; PMID 21129965)
- Approved drug: osilodrostat (inhibitor, inhibition, non-selective; pIC50 9.7; human; PMID 24899257)
- dexfadrostat (inhibitor, inhibition; pIC50 8.0; human; PMID 37827219)
- lorundrostat (inhibitor, inhibition, selective; pKi 8.9; human; PMID 39152532)
- vicadrostat (inhibitor, inhibition, selective; pIC50 7.8; human)